APLP2 (amyloid beta (A4) precursor-like protein 2)
Signalling relations curated in SPIKE. Organism: Homo sapiens.

- Interacts with: JUN (Y2H) [PMID 20936779]; PRNP (IP) [PMID 16713569]; APBB2 (IP) [PMID 16189514]; APBB3 (IP) [PMID 16189514]; ZNF512B (Y2H) [PMID 15231748]; APBB1 (Y2H) [PMID 17145710]